# NADH dehydrogenase [ubiquinone] 1 alpha subcomplex assembly factor 5
KEGG ortholog K18162
Symbol: NDUFAF5
EC: 2.1.1.-

Pathways
* Thermogenesis (map04714)

Diseases
* Mitochondrial complex I deficiency (H00473)

Functional classification
* KEGG Orthology (KO) > Brite Hierarchies > Protein families: genetic information processing > Mitochondrial biogenesis
* Mitochondrial biogenesis > Mitochondrial quality control factors > Mitochondrial respiratory chain complex assembly factors > Complex-I assembly factors

Genes in model organisms
* Homo sapiens (human): NDUFAF5
* Mus musculus (house mouse): Ndufaf5
* Drosophila melanogaster (fruit fly): CG8067
* Caenorhabditis elegans (nematode): K09E4.3
* Arabidopsis thaliana (thale cress): AT1G22800
* Rattus norvegicus (rat): Ndufaf5
* Danio rerio (zebrafish): ndufaf5
* Oryza sativa japonica (Japanese rice): 9272455

References
* Sugiana C et al. Mutation of C20orf7 disrupts complex I assembly and causes lethal neonatal mitochondrial disease. Am J Hum Genet 83:468-78 (2008) PMID:18940309
